Complex: HDAC5-RARA complex
Species: Homo sapiens
Database: CORUM
Description: Retinoids bind to six distinct nuclear receptors in mammals, altering the transcriptional activity of these transcription factors from repressors to activators of gene expression. The retinoic acid receptors (RARs) mediate the organismal and cellular effects of intracellular retinoic acids. In vascular endothelial cells, oscillatory shear stress induces associations of “repressors” HDAC-3/5/7 with RARA to inhibit the RARA-directed miR-10a signaling.
Synonyms: HDAC5-NR1B1 complex
Functions: regulation of DNA-templated transcription; cellular response to hormone stimulus; cellular response to retinoic acid; cellular response to oscillatory fluid shear stress
Cell line: vascular endothelial cells
Purification: coimmunoprecipitation
Reference: PMID 28167758

Subunits (2):
- HDAC5 (histone deacetylase 5): Histone deacetylase 5
- RARA (retinoic acid receptor alpha): Retinoic acid receptor alpha
